EC 4.1.1.65, phosphatidylserine decarboxylase (SABIO-RK enzyme)
Other names: phosphatidyl-L-serine carboxy-lyase (phosphatidylethanolamine-forming); PS decarboxylase; phosphatidyl-L-serine carboxy-lyase
Class: Lyases > Carbon-carbon lyases > carboxy-lyases

Reactions measured:
- Phosphatidylserine <-> CO2 + Phosphatidylethanolamine
- Dioleoyl phosphatidylserine <-> CO2 + Dioleoyl phosphatidylethanolamine
- Dipalmitoyl phosphatidylserine <-> CO2 + Dipalmitoyl phosphatidylethanolamine